ModelSEED biochemistry: reactions without an EC number (Primary Database) (part 67 of 108)

21104 reactions.

S-Adenosyl-L-methionine + cytidine(1404) in 16S rRNA <=> S-Adenosyl-homocysteine + H+ + 5-methylcytidine(1404) in 16S rRNA
  47736, rxn52500; Rhea 47736, 47737, 47738, 47739; not balanced as written (CPDFORMERROR)
S-Adenosyl-L-methionine + guanosine(1370) in 16S rRNA <=> S-Adenosyl-homocysteine + H+ + 2'-O-methylguanosine(1370) in 16S rRNA
  47756, rxn52501; Rhea 47756, 47757, 47758, 47759; not balanced as written (CPDFORMERROR)
S-Adenosyl-L-methionine + a uridine in 21S rRNA <=> S-Adenosyl-homocysteine + H+ + a 2'-O-methyluridine in 21S rRNA
  47760, rxn52502; Rhea 47760, 47761, 47762, 47763; not balanced as written (CPDFORMERROR)
S-Adenosyl-L-methionine + uridine(1369) in 16S rRNA <=> S-Adenosyl-homocysteine + H+ + 2'-O-methyluridine(1369) in 16S rRNA
  47764, rxn52503; Rhea 47764, 47765, 47766, 47767; not balanced as written (CPDFORMERROR)
S-Adenosyl-L-methionine + guanosine(2270) in 21S rRNA <=> S-Adenosyl-homocysteine + H+ + 2'-O-methylguanosine(2270) in 21S rRNA
  47768, rxn52504; Rhea 47768, 47769, 47770, 47771; not balanced as written (CPDFORMERROR)
S-Adenosyl-L-methionine + a guanosine in 21S rRNA <=> S-Adenosyl-homocysteine + H+ + a 2'-O-methylguanosine in 21S rRNA
  47772, rxn52505; Rhea 47772, 47773, 47774, 47775; not balanced as written (CPDFORMERROR)
S-Adenosyl-L-methionine + guanosine(1145) in 16S rRNA <=> S-Adenosyl-homocysteine + H+ + 2'-O-methylguanosine(1145) in 16S rRNA
  47776, rxn52506; Rhea 47776, 47777, 47778, 47779; not balanced as written (CPDFORMERROR)
S-Adenosyl-L-methionine + a cytidine in 25S rRNA <=> S-Adenosyl-homocysteine + H+ + a 5-methylcytidine in 25S rRNA
  47780, rxn52507; Rhea 47780, 47781, 47782, 47783; not balanced as written (CPDFORMERROR)
S-Adenosyl-L-methionine + cytidine(3782) in 28S rRNA <=> S-Adenosyl-homocysteine + H+ + 5-methylcytidine(3782) in 28S rRNA
  47784, rxn52508; Rhea 47784, 47785, 47786, 47787; not balanced as written (CPDFORMERROR)
S-Adenosyl-L-methionine + a cytidine in 28S rRNA <=> S-Adenosyl-homocysteine + H+ + a 5-methylcytidine in 28S rRNA
  47788, rxn52509; Rhea 47788, 47789, 47790, 47791; not balanced as written (CPDFORMERROR)
S-Adenosyl-L-methionine + cytidine(4447) in 28S rRNA <=> S-Adenosyl-homocysteine + H+ + 5-methylcytidine(4447) in 28S rRNA
  47792, rxn52510; Rhea 47792, 47793, 47794, 47795; not balanced as written (CPDFORMERROR)
H2O + RCH2NH2 + 2 Oxidized azurin <=> NH3 + 2 H+ + RCHO + 2 Reduced azurin
  47796, rxn52511; Rhea 47796, 47797, 47798, 47799
O2 + 2 H+ + Epothilone C + 2 reduced [2Fe-2S]-[ferredoxin] <=> H2O + Epothilone A + 2 oxidized [2Fe-2S]-[ferredoxin]
  47804, rxn52512; Rhea 47804, 47805, 47806, 47807; not balanced as written (CPDFORMERROR)
O2 + 2 H+ + Epothilone D + 2 reduced [2Fe-2S]-[ferredoxin] <=> H2O + Epothilone B + 2 oxidized [2Fe-2S]-[ferredoxin]
  47808, rxn52513; Rhea 47808, 47809, 47810, 47811; not balanced as written (CPDFORMERROR)
NADPH + O2 + H+ + Isopentenyl-AMP => H2O + NADP + trans-Zeatin riboside monophosphate
  47812, rxn52514; Rhea 47812, 47813, 47814, 47815
NADPH + O2 + H+ + Isopentenyl-ADP => H2O + NADP + trans-Zeatin riboside diphosphate
  47816, rxn52515; Rhea 47816, 47817, 47818, 47819
NADPH + O2 + H+ + Isopentenyl-ATP => H2O + NADP + trans-Zeatin riboside triphosphate
  47820, rxn52516; Rhea 47820, 47821, 47822, 47823
H+ + Malonyl-acyl-carrierprotein- + Stearoyl-[acyl-carrier protein] <=> CO2 + ACP + 3-oxoeicosanoyl-[ACP]
  47824, rxn52517; Rhea 47824, 47825, 47826, 47827; not balanced as written (CPDFORMERROR)
H2O + ganglioside GT1b <=> Neu5Ac + ganglioside GD1b
  47828, rxn52518; Rhea 47828, 47829, 47830, 47831
H2O + ganglioside GD1a <=> Neu5Ac + ganglioside GM1
  47832, rxn52519; Rhea 47832, 47833, 47834, 47835
H2O + Neu5Ac-alpha2->3Gal-beta1->4GlcNAc-beta1->3Gal-beta1->4Glc-beta1- >1'Cer <=> Neu5Ac + a neolactoside nLc4Cer(d18:1(4E))
  47852, rxn52520; Rhea 47852, 47853, 47854, 47855
H2O + Tricaprilin <=> H+ + octanoate + dioctanoylglycerol
  47864, rxn52521; Rhea 47864, 47865, 47866, 47867; not balanced as written (MI:C:-8/H:-16/O:-1/R:2)
H2O + di-(9Z)-octadecenoylglycerol <=> H+ + Oleate + (9Z-octadecenoyl)-glycerol
  47868, rxn52522; Rhea 47868, 47869, 47870, 47871
H2O + ganglioside GM1 <=> Neu5Ac + ganglioside GA1
  47872, rxn52523; Rhea 47872, 47873, 47874, 47875
H2O + ganglioside GD1b <=> Neu5Ac + ganglioside GM1
  47876, rxn52524; Rhea 47876, 47877, 47878, 47879
H2O + dioctanoylglycerol <=> H+ + octanoate + octanoylglycerol
  47880, rxn52525; Rhea 47880, 47881, 47882, 47883
GDP-beta-L-fucose + sLc4Cer <=> GDP + H+ + N-acetyl-alpha-neuraminosyl-(2->3)-beta-D-galactosyl-(1->3)-alpha-L-fucosyl-(1->4)-[N-acetyl-beta-D-glucosaminyl-(1->3)]-beta-D-galactosyl-(1->4)-beta-D-glucosyl-(1<->1')-N-acyl-sphing-4-enine
  47888, rxn52526; Rhea 47888, 47889, 47890, 47891
GDP-beta-L-fucose + 36-isoLD1 <=> GDP + H+ + N-acetyl-alpha-neuraminosyl-(2->3)-beta-D-galactosyl-(1->3)-alpha-L-fucosyl-(1->4)-[N-acetyl-alpha-neuraminosyl-(2->6)-N-acetyl-beta-D-glucosaminyl-(1->3)]-beta-D-galactosyl-(1->4)-beta-D-glucosyl-(1<->1')-N-acyl-sphing-4-enine
  47892, rxn52527; Rhea 47892, 47893, 47894, 47895
ATP + N-(acetyl)-sphing-4-enine <=> ADP + H+ + N-(acetyl)-sphing-4-enine-1-phosphate
  47904, rxn52528; dG'0 -2.6 +/- 0.4 kcal/mol (eQuilibrator); Rhea 47904, 47905, 47906, 47907
ATP + N-hexanoyl-(4R)-hydroxysphinganine <=> ADP + H+ + N-hexanoyl-(4R)-hydroxysphinganine-1-phosphate
  47916, rxn52529; dG'0 -3.9 +/- 0.3 kcal/mol (eQuilibrator); Rhea 47916, 47917, 47918, 47919
H2O + ganglioside GM2 (d18:1(4E)/18:0) => Neu5Ac + ganglioside GA2 (d18:1(4E)/18:0)
  47920, rxn52530; dG'0 -5.4 +/- 0.7 kcal/mol (eQuilibrator); Rhea 47920, 47921, 47922, 47923
H2O + NADP + (2S)-2-hydroxy-3-oxopropane 1-sulfonate => NADPH + 2 H+ + (S)-3-Sulfolactate
  47928, rxn52531; dG'0 -9.0 +/- 0.4 kcal/mol (eQuilibrator); Rhea 47928, 47929, 47930, 47931
H2O + NAD + (2S)-2-hydroxy-3-oxopropane 1-sulfonate => NADH + 2 H+ + (S)-3-Sulfolactate
  47932, rxn52532; dG'0 -8.9 +/- 0.4 kcal/mol (eQuilibrator); Rhea 47932, 47933, 47934, 47935
H2O + [prokaryotic ubiquitin-like protein]-C-terminal-L-glutamine <=> NH3 + [prokaryotic ubiquitin-like protein]-C-terminal-L-glutamate
  47952, rxn52533; Rhea 47952, 47953, 47954, 47955; not balanced as written (CPDFORMERROR)
H2O + N(tele)-phospho-L-histidyl-[protein] <=> Phosphate + L-histidyl-[protein]
  47960, rxn52534; Rhea 47960, 47961, 47962, 47963; not balanced as written (CPDFORMERROR)
H2O + N(pros)-phospho-L-histidyl-[protein] <=> Phosphate + L-histidyl-[protein]
  47964, rxn52535; Rhea 47964, 47965, 47966, 47967; not balanced as written (CPDFORMERROR)
H2O + ganglioside GM2 <=> N-Acetyl-beta-D-galactosamine + ganglioside GM3
  47968, rxn52536; Rhea 47968, 47969, 47970, 47971
H2O + presqualene diphosphate <=> PPi + hydroxysqualene
  47984, rxn52537; Rhea 47984, 47985, 47986, 47987
NADH + O2 + 4-Methyl-5-nitrocatechol => H2O + NAD + Nitrite + 2-Hydroxy-5-methylquinone
  48016, rxn52538; Rhea 48016, 48017, 48018, 48019
H2O + globoside Gb3Cer <=> Galactose + beta-D-galactosyl-(1->4)-beta-D-glucosyl-(1<->1)-ceramide
  48020, rxn52539; Rhea 48020, 48021, 48022, 48023
H2O + 1,2,3-propanetriol tripropanoate <=> H+ + Propionate + dipropanoylglycerol
  48024, rxn52540; Rhea 48024, 48025, 48026, 48027; not balanced as written (MI:C:-3/H:-6/O:-1/R:2)
H2O + triacetin <=> Acetate + H+ + diacetylglycerol
  48028, rxn52541; Rhea 48028, 48029, 48030, 48031; not balanced as written (MI:C:-2/H:-4/O:-1/R:2)
H2O + globoside Gb4Cer <=> N-Acetyl-beta-D-galactosamine + globoside Gb3Cer
  48040, rxn52542; Rhea 48040, 48041, 48042, 48043
H2O + ganglioside GM1 (d18:1(4E)/18:0) <=> Galactose + ganglioside GM2 (d18:1(4E)/18:0)
  48044, rxn52543; dG'0 -1.6 +/- 0.6 kcal/mol (eQuilibrator); Rhea 48044, 48045, 48046, 48047
3-phosphoadenylylsulfate + Dermatan <=> Adenosine 3-5-bisphosphate + H+ + dermatan 4'-sulfate
  48052, rxn52544; Rhea 48052, 48053, 48054, 48055; not balanced as written (CPDFORMERROR)
H2O + beta-D-galactosyl-(1->4)-beta-D-glucosyl-(1<->1)-ceramide <=> Galactose + Glucosyl-ceramides
  48056, rxn52545; Rhea 48056, 48057, 48058, 48059
H2O + GD1b <=> Neu5Ac + GM1
  48064, rxn52546; Rhea 48064, 48065, 48066, 48067
H2O + GM1 <=> Neu5Ac + CPD-19631
  48072, rxn52547; Rhea 48072, 48073, 48074, 48075
1-Alcohol + N,N-Dimethyl-4-nitrosoaniline <=> 4-(Hydroxylamino)-N,N-dimethylaniline + an_aldehyde
  48076, rxn52548; Rhea 48076, 48077, 48078, 48079
O2 + dehydroabietadiene + reduced [NADPH--hemoprotein reductase] <=> H2O + H+ + Ferruginol + oxidized [NADPH--hemoprotein reductase]
  48080, rxn52549; Rhea 48080, 48081, 48082, 48083; not balanced as written (CPDFORMERROR)
2 S-Adenosyl-L-methionine + L-Arginyl-protein <=> 2 S-Adenosyl-homocysteine + 2 H+ + N(omega),N(omega)-dimethyl-L-arginyl-[protein]
  48096, rxn52550; Rhea 48096, 48097, 48098, 48099; not balanced as written (CPDFORMERROR)
S-Adenosyl-L-methionine + L-Arginyl-protein <=> S-Adenosyl-homocysteine + H+ + N(omega)-methyl-L-arginyl-[protein]
  48100, rxn52551; Rhea 48100, 48101, 48102, 48103; not balanced as written (CPDFORMERROR)
S-Adenosyl-L-methionine + N(omega)-methyl-L-arginyl-[protein] <=> S-Adenosyl-homocysteine + H+ + N(omega),N(omega)-dimethyl-L-arginyl-[protein]
  48104, rxn52552; Rhea 48104, 48105, 48106, 48107; not balanced as written (CPDFORMERROR)
2 S-Adenosyl-L-methionine + L-Arginyl-protein <=> 2 S-Adenosyl-homocysteine + 2 H+ + N(omega),N(omega)'-dimethyl-L-arginyl-[protein]
  48108, rxn52553; Rhea 48108, 48109, 48110, 48111; not balanced as written (CPDFORMERROR)
S-Adenosyl-L-methionine + N(omega)-methyl-L-arginyl-[protein] <=> S-Adenosyl-homocysteine + H+ + N(omega),N(omega)'-dimethyl-L-arginyl-[protein]
  48112, rxn52554; Rhea 48112, 48113, 48114, 48115; not balanced as written (CPDFORMERROR)
S-Adenosyl-L-methionine + L-Arginyl-protein <=> S-Adenosyl-homocysteine + H+ + N(5)-methyl-L-arginyl-[protein]
  48116, rxn52555; Rhea 48116, 48117, 48118, 48119; not balanced as written (CPDFORMERROR)
H2O + ganglioside GD3 <=> Neu5Ac + ganglioside GM3
  48120, rxn52556; Rhea 48120, 48121, 48122, 48123
H2O + GD3 <=> Neu5Ac + GM3
  48124, rxn52557; Rhea 48124, 48125, 48126, 48127
H2O + ganglioside GM3 <=> Neu5Ac + beta-D-galactosyl-(1->4)-beta-D-glucosyl-(1<->1)-ceramide
  48136, rxn52558; Rhea 48136, 48137, 48138, 48139
O2 + 2 H+ + Pheophorbide a + 2 reduced [2Fe-2S]-[ferredoxin] <=> red chlorophyll catabolite + 2 oxidized [2Fe-2S]-[ferredoxin]
  48140, rxn52559; Rhea 48140, 48141, 48142, 48143; not balanced as written (CPDFORMERROR)
Neu5Ac + ganglioside GT1b (d18:1(4E)/18:0) => H2O + N-acetyl-alpha-neuraminosyl-(2->8)-N-acetyl-alpha-neuraminosyl-(2->3)-beta-D-galactosyl-(1->3)-N-acetyl-beta-D-galactosaminyl-(1->4)-[N-acetyl-alpha-neuraminosyl-(2->8)-N-acetyl-alpha-neuraminosyl-(2->3)]-beta-D-galactosyl-(1->4)-beta-D-glucosyl-(1<->1')-N-(octadecanoyl)-sphing-4-enine
  48144, rxn52560; dG'0 5.0 +/- 0.7 kcal/mol (eQuilibrator); Rhea 48144, 48145, 48146, 48147
Neu5Ac + ganglioside GD1b(d18:1(4E)/18:0) => H2O + ganglioside GT1b (d18:1(4E)/18:0)
  48148, rxn52561; dG'0 4.6 +/- 0.7 kcal/mol (eQuilibrator); Rhea 48148, 48149, 48150, 48151
H2O + ganglioside GD1b(d18:1(4E)/18:0) => Neu5Ac + ganglioside GM1 (d18:1(4E)/18:0)
  48152, rxn52562; dG'0 -3.2 +/- 0.7 kcal/mol (eQuilibrator); Rhea 48152, 48153, 48154, 48155
O2 + 3 H+ + Pheophorbide a + 2 reduced [2Fe-2S]-[ferredoxin] <=> H2O + epoxypheophorbide a + 2 oxidized [2Fe-2S]-[ferredoxin]
  48160, rxn52563; Rhea 48160, 48161, 48162, 48163; not balanced as written (CPDFORMERROR)
H2O + epoxypheophorbide a <=> H+ + red chlorophyll catabolite
  48164, rxn52564; Rhea 48164, 48165, 48166, 48167
H2O + N-acetyl-alpha-neuraminyl-(2->8)-N-acetyl-alpha-neuraminyl-(2->3)-beta-D-galactosyl-(1->4)-beta-D-glucosyl-(1<->1)-N-(octadecanoyl)-sphing-4-enine => Neu5Ac + N-acetyl-alpha-neuraminyl-(2->3)-beta-D-galactosyl-(1->4)-beta-D-glucosyl-(1<->1)-N-(octadecanoyl)-sphing-4-enine
  48168, rxn52565; dG'0 -4.5 +/- 0.7 kcal/mol (eQuilibrator); Rhea 48168, 48169, 48170, 48171
H2O + ganglioside GM2 <=> Neu5Ac + N-acetyl-beta-D-galactosaminyl-(1->4)-beta-D-galactosyl-(1->4)-beta-D-glucosyl-(1<->1')-ceramide
  48172, rxn52566; Rhea 48172, 48173, 48174, 48175
H+ + Decanoyl-CoA + oxidized [electron-transfer flavoprotein] <=> (2E)-Decenoyl-CoA + Reduced electron-transferring flavoprotein
  48176, rxn52567; Rhea 48176, 48177, 48178, 48179; not balanced as written (CPDFORMERROR)
H+ + Octanoyl-CoA + oxidized [electron-transfer flavoprotein] <=> (2E)-Octenoyl-CoA + Reduced electron-transferring flavoprotein
  48180, rxn52568; Rhea 48180, 48181, 48182, 48183; not balanced as written (CPDFORMERROR)
H+ + (4Z,7Z,10Z,13Z,16Z,19Z)-Docosahexaenoyl-CoA + oxidized [electron-transfer flavoprotein] <=> Reduced electron-transferring flavoprotein + (2E,4Z,7Z,10Z,13Z,16Z,19Z)-docosaheptaenoyl-CoA
  48184, rxn52569; Rhea 48184, 48185, 48186, 48187; not balanced as written (CPDFORMERROR)
H+ + Linoleoyl-CoA + oxidized [electron-transfer flavoprotein] <=> Reduced electron-transferring flavoprotein + (2E,9Z,12Z)-octadecatrienoyl-CoA
  48188, rxn52570; Rhea 48188, 48189, 48190, 48191; not balanced as written (CPDFORMERROR)
H+ + (9E)-octadec-9-enoyl-CoA + oxidized [electron-transfer flavoprotein] <=> Reduced electron-transferring flavoprotein + (2E,9E)-octadecadienoyl-CoA
  48192, rxn52571; Rhea 48192, 48193, 48194, 48195; not balanced as written (CPDFORMERROR)
H+ + heptadecanoyl-CoA + oxidized [electron-transfer flavoprotein] <=> Reduced electron-transferring flavoprotein + trans-2-heptadecenoyl-CoA
  48196, rxn52572; Rhea 48196, 48197, 48198, 48199; not balanced as written (CPDFORMERROR)
H+ + undecanoyl-CoA + oxidized [electron-transfer flavoprotein] <=> Reduced electron-transferring flavoprotein + (3E)-undec-2-enoyl-CoA
  48200, rxn52573; Rhea 48200, 48201, 48202, 48203; not balanced as written (CPDFORMERROR)
H+ + pentadecanoyl-CoA + oxidized [electron-transfer flavoprotein] <=> Reduced electron-transferring flavoprotein + (2E)-pentadecenoyl-CoA
  48204, rxn52574; Rhea 48204, 48205, 48206, 48207; not balanced as written (CPDFORMERROR)
H+ + Nonanoyl-CoA + oxidized [electron-transfer flavoprotein] <=> Reduced electron-transferring flavoprotein + 2-trans-nonenoyl-CoA
  48208, rxn52575; Rhea 48208, 48209, 48210, 48211; not balanced as written (CPDFORMERROR)
H2O + Type II A antigen <=> N-Acetyl-D-chondrosamine + IV2Fuc-nLc4Cer
  48212, rxn52576; Rhea 48212, 48213, 48214, 48215; not balanced as written (CPDFORMERROR)
H+ + cerotoyl-CoA + oxidized [electron-transfer flavoprotein] <=> Reduced electron-transferring flavoprotein + (2E)-cerotenoyl-CoA
  48216, rxn52577; Rhea 48216, 48217, 48218, 48219; not balanced as written (CPDFORMERROR)
H+ + tricosanoyl-CoA + oxidized [electron-transfer flavoprotein] <=> Reduced electron-transferring flavoprotein + (2E)-tricosenoyl-CoA
  48220, rxn52578; Rhea 48220, 48221, 48222, 48223; not balanced as written (CPDFORMERROR)
H2O + IV2Fuc-nLc4Cer <=> L-Fucose + a neolactoside nLc4Cer(d18:1(4E))
  48224, rxn52579; Rhea 48224, 48225, 48226, 48227; not balanced as written (CPDFORMERROR)
a glycerophospholipid + N-terminal S-1,2-diacyl-sn-glyceryl-L-cysteinyl-[lipoprotein] <=> H+ + 1-Lyso-phospholipids + N-acyl-S-1,2-diacyl-sn-glyceryl-L-cysteinyl-[lipoprotein]
  48228, rxn52580; Rhea 48228, 48229, 48230, 48231; not balanced as written (CPDFORMERROR)
CMP-N-acetylneuraminate + ganglioside GD1b <=> CMP + H+ + ganglioside GT1b
  48240, rxn52581; Rhea 48240, 48241, 48242, 48243
CMP-N-acetylneuraminate + ganglioside GA1 <=> CMP + H+ + ganglioside GM1b
  48244, rxn52582; Rhea 48244, 48245, 48246, 48247
CMP-N-acetylneuraminate + ganglioside GM1 (d18:1(4E)/18:0) <=> CMP + H+ + ganglioside GD1a (18:1(4E)/18:0)
  48248, rxn52583; Rhea 48248, 48249, 48250, 48251
UDP-D-galactopyranose + ganglioside GD2 <=> UDP + H+ + ganglioside GD1b
  48252, rxn52584; Rhea 48252, 48253, 48254, 48255
CMP-N-acetylneuraminate + ganglioside GM1 <=> CMP + H+ + ganglioside GD1a
  48260, rxn52585; Rhea 48260, 48261, 48262, 48263
H2O + S-sulfosulfanyl-L-cysteinyl-[SoxY protein] <=> Sulfate + H+ + S-sulfanyl-L-cysteinyl-[SoxY protein]
  48264, rxn52586; Rhea 48264, 48265, 48266, 48267; not balanced as written (CPDFORMERROR)
H+ + 2-methylhexanoyl-CoA + oxidized [electron-transfer flavoprotein] <=> Reduced electron-transferring flavoprotein + 2-methylhexenoyl-CoA
  48272, rxn52587; Rhea 48272, 48273, 48274, 48275; not balanced as written (CPDFORMERROR)
H2O + N-acetyl-beta-D-galactosaminyl-(1->4)-beta-D-3-sulfogalactosyl-(1->4)-beta-D-glucosyl-(1<->1')-ceramide <=> N-Acetyl-beta-D-galactosamine + a beta-D-3-sulfogalactosyl-(1->4)-beta-D-glucosyl-(1<->1')-ceramide
  48276, rxn52588; Rhea 48276, 48277, 48278, 48279
UDP-D-galactopyranose + ganglioside GM2 <=> UDP + H+ + ganglioside GM1
  48280, rxn52589; Rhea 48280, 48281, 48282, 48283
Globoside + UDP-D-galactopyranose <=> UDP + H+ + globoside NOR1 (d18:1(4E))
  48284, rxn52590; Rhea 48284, 48285, 48286, 48287
CMP-N-acetylneuraminate + ganglioside GM3 <=> CMP + H+ + ganglioside GD3
  48288, rxn52591; Rhea 48288, 48289, 48290, 48291
GDP-beta-L-fucose + ganglioside GM1 <=> GDP + H+ + ganglioside Fuc-GM1
  48292, rxn52592; Rhea 48292, 48293, 48294, 48295
H2O + prostaglandin E2 1-glyceryl ester => H+ + Glycerol + Dinoprostone
  48296, rxn52593; dG'0 -6.7 +/- 0.7 kcal/mol (eQuilibrator); Rhea 48296, 48297, 48298, 48299
H2O + prostaglandin F2alpha 1-glyceryl ester => H+ + Glycerol + PGF2a
  48300, rxn52594; dG'0 -6.7 +/- 0.7 kcal/mol (eQuilibrator); Rhea 48300, 48301, 48302, 48303
GDP-beta-L-fucose + a neolactoside nLc4Cer(d18:1(4E)) <=> GDP + H+ + IV2Fuc-nLc4Cer
  48304, rxn52595; Rhea 48304, 48305, 48306, 48307; not balanced as written (CPDFORMERROR)
CMP-N-acetylneuraminate + ganglioside GM1b <=> CMP + H+ + a ganglioside GD1alpha
  48316, rxn52596; Rhea 48316, 48317, 48318, 48319
GDP-beta-L-fucose + ganglioside GA1 <=> GDP + H+ + ganglioside Fuc-GA1
  48320, rxn52597; Rhea 48320, 48321, 48322, 48323
GDP-beta-L-fucose + ganglioside GD1b <=> GDP + H+ + ganglioside Fuc-GD1b
  48324, rxn52598; Rhea 48324, 48325, 48326, 48327
Lc4Cer + GDP-beta-L-fucose <=> GDP + H+ + III(4)-a-Fuc-Lc4Cer(d18:1(4E))
  48328, rxn52599; Rhea 48328, 48329, 48330, 48331
GDP-beta-L-fucose + a neolactoside nLc4Cer(d18:1(4E)) <=> GDP + H+ + a neolactoside III(3)-alpha-Fuc-nLc4Cer(d18:1(4E))
  48332, rxn52600; Rhea 48332, 48333, 48334, 48335
GDP-beta-L-fucose + Neolactohexaosylceramides <=> GDP + H+ + III3Fuc-nLc6Cer
  48336, rxn52601; Rhea 48336, 48337, 48338, 48339
UDP-D-galactopyranose + an N-acyl-sphingoid base <=> UDP + H+ + a D-galactosylceramide
  48344, rxn52602; Rhea 48344, 48345, 48346, 48347
a uridine in RNA <=> a pseudouridine in RNA
  48348, rxn52603; Rhea 48348, 48349, 48350, 48351; not balanced as written (CPDFORMERROR)
GDP-beta-L-fucose + N-acetyl-alpha-neuraminosyl-(2->3)-beta-D-galactosyl-(1->4)-N-acetyl-beta-D-glucosaminyl-(1->3)-beta-D-galactosyl-(1->4)-N-acetyl-beta-D-glucosaminyl-(1->3)-beta-D-galactosyl-(1->4)-beta-D-glucosyl-(1<->1')-ceramide <=> GDP + H+ + N-acetyl-alpha-neuraminosyl-(2->3)-beta-D-galactosyl-(1->4)-N-acetyl-beta-D-glucosaminyl-(1->3)-beta-D-galactosyl-(1->4)-[alpha-L-fucosyl-(1->3)]-N-acetyl-beta-D-glucosaminyl-(1->3)-beta-D-galactosyl-(1->4)-beta-D-glucosyl-(1<->1')-ceramide
  48352, rxn52604; Rhea 48352, 48353, 48354, 48355
GDP-beta-L-fucose + N-acetyl-alpha-neuraminosyl-(2->3)-beta-D-galactosyl-(1->4)-N-acetyl-beta-D-glucosaminyl-(1->3)-beta-D-galactosyl-(1->4)-N-acetyl-beta-D-glucosaminyl-(1->3)-beta-D-galactosyl-(1->4)-beta-D-glucosyl-(1<->1')-ceramide <=> GDP + H+ + N-acetyl-alpha-neuraminosyl-(2->3)-beta-D-galactosyl-(1->4)-[alpha-L-fucosyl-(1->3)]-N-acetyl-beta-D-glucosaminyl-(1->3)-beta-D-galactosyl-(1->4)-N-acetyl-beta-D-glucosaminyl-(1->3)-beta-D-galactosyl-(1->4)-beta-D-glucosyl-(1<->1')-ceramide
  48356, rxn52605; Rhea 48356, 48357, 48358, 48359
H2O2 + Haloacetate <=> H2O + 2-Hydroxy carboxylate
  48360, rxn52606; Rhea 48360, 48361, 48362, 48363
GDP-beta-L-fucose + beta-D-galactosyl-(1->4)-N-acetyl-beta-D-glucosaminyl-(1->3)-beta-D-galactosyl-(1->4)-N-acetyl-beta-D-glucosaminyl-(1->3)-beta-D-galactosyl-(1->4)-beta-D-glucosyl-(1<->1')-ceramide <=> GDP + H+ + beta-D-galactosyl-(1->4)-N-acetyl-beta-D-glucosaminyl-(1->3)-beta-D-galactosyl-(1->4)-[alpha-L-fucosyl-(1->3)]-N-acetyl-beta-D-glucosaminyl-(1->3)-beta-D-galactosyl-(1->4)-beta-D-glucosyl-(1<->1')-ceramide
  48364, rxn52607; Rhea 48364, 48365, 48366, 48367
GDP-beta-L-fucose + beta-D-galactosyl-(1->4)-N-acetyl-beta-D-glucosaminyl-(1->3)-beta-D-galactosyl-(1->4)-N-acetyl-beta-D-glucosaminyl-(1->3)-beta-D-galactosyl-(1->4)-beta-D-glucosyl-(1<->1')-ceramide <=> GDP + H+ + V3Fuc-nLc6Cer
  48368, rxn52608; Rhea 48368, 48369, 48370, 48371
H2O + 1,2-diacyl-3-O-[alpha-D-galactosyl-(1->6)-beta-D-galactosyl]-sn-glycerol <=> Carboxylic acid + H+ + acyl-3-O-[alpha-D-galactosyl-(1->6)-beta-D-galactosyl]-sn-glycerol
  48372, rxn52609; Rhea 48372, 48373, 48374, 48375; not balanced as written (MI:C:-1/O:-1/R:1|CI:1)
GDP-beta-L-fucose + a neolactoside nLc4Cer <=> GDP + H+ + III3Fuc-nLc4Cer
  48376, rxn52610; Rhea 48376, 48377, 48378, 48379
GDP-beta-L-fucose + alpha-D-galactosyl-(1->3)-beta-D-galactosyl-(1->4)-N-acetyl-beta-D-glucosaminyl-(1->3)-beta-D-galactosyl-(1->4)-beta-D-glucosyl-(1<->1')-ceramide <=> GDP + H+ + a neolactoside IV(3)-alpha-Gal,III(3)-alpha-Fuc-nLc4Cer
  48380, rxn52611; Rhea 48380, 48381, 48382, 48383
H2O2 + Higher fatty acid <=> H2O + H+ + 3-Hydroxymonocarboxylic acid
  48384, rxn52612; Rhea 48384, 48385, 48386, 48387
GDP-beta-L-fucose + alpha-N-glycoloylneuraminosyl-(2->3)-beta-D-galactosyl-(1->4)-N-acetyl-beta-D-glucosaminyl-(1->3)-beta-D-galactosyl-(1->4)-N-acetyl-beta-D-glucosaminyl-(1->3)-beta-D-galactosyl-(1->4)-beta-D-glucosyl-(1<->1')-ceramide <=> GDP + H+ + alpha-N-glycoloylneuraminosyl-(2->3)-beta-D-galactosyl-(1->4)-N-acetyl-beta-D-glucosaminyl-(1->3)-beta-D-galactosyl-(1->4)-[alpha-L-fucosyl-(1->3)]-N-acetyl-beta-D-glucosaminyl-(1->3)-beta-D-galactosyl-(1->4)-beta-D-glucosyl-(1<->1')-ceramide
  48388, rxn52613; Rhea 48388, 48389, 48390, 48391
GDP-beta-L-fucose + a neolactoside IV(3)-alpha-NeuAc-nLc4Cer <=> GDP + H+ + N-acetyl-alpha-neuraminosyl-(2->3)-beta-D-galactosyl-(1->4)-[alpha-L-fucosyl-(1->3)]-N-acetyl-beta-D-glucosaminyl-(1->3)-beta-D-galactosyl-(1->4)-beta-D-glucosyl-(1<->1')-ceramide
  48392, rxn52614; Rhea 48392, 48393, 48394, 48395
S-Adenosyl-L-methionine + (3,5-dichloro-2,4,6-trihydroxyphenyl)hexan-1-one <=> S-Adenosyl-homocysteine + 1-(3,5-dichloro-2,6-dihydroxy-4-methoxyphenyl)hexan-1-one
  48396, rxn52615; Rhea 48396, 48397, 48398, 48399
O2 + 2-Oxoglutarate + L-prolyl-[hypoxia-inducible factor alpha subunit] <=> CO2 + Succinate + trans-4-hydroxy-L-prolyl-[hypoxia-inducible factor alpha subunit]
  48400, rxn52616; Rhea 48400, 48401, 48402, 48403; not balanced as written (CPDFORMERROR)
CoA + apo-[aryl-carrier protein] <=> Adenosine 3-5-bisphosphate + H+ + holo-[aryl-carrier protein]
  48404, rxn52617; Rhea 48404, 48405, 48406, 48407; not balanced as written (CPDFORMERROR)
H2O + globoside IV3GalNAc-Gb4Cer <=> N-Acetyl-D-chondrosamine + globoside Gb4Cer
  48412, rxn52618; Rhea 48412, 48413, 48414, 48415
H2O + 5-10-Methylenetetrahydrofolate + dUMP <=> Tetrahydrofolate + 5-hydroxymethyl-dUMP
  48424, rxn52619; dG'0 -0.9 +/- 0.5 kcal/mol (eQuilibrator); Rhea 48424, 48425, 48426, 48427
H2O + 1-(9Z,12Z-octadecadienoyl)-glycerol => H+ + Glycerol + Linoleate
  48428, rxn52620; Rhea 48428, 48429, 48430, 48431
ATP + N(6)-D-ribulosyl-L-lysyl-[protein] <=> ADP + H+ + N(6)-(3-O-phospho-D-ribulosyl)-L-lysyl-[protein]
  48432, rxn52621; Rhea 48432, 48433, 48434, 48435; not balanced as written (CPDFORMERROR)
H2O + pentanoate ester <=> Alcohol + H+ + Valerate
  48436, rxn52622; Rhea 48436, 48437, 48438, 48439
H2O + long chain 1,2-diacyl-3-O-[alpha-D-galactosyl-(1->6)-beta-D-galactosyl]-sn-glycerol <=> Carboxylic acid + long chain 2-acyl-3-O-[alpha-D-galactosyl-(1->6)-beta-D-galactosyl]-sn-glycerol
  48440, rxn52623; Rhea 48440, 48441, 48442, 48443
H2O + MGDG <=> Carboxylic acid + long chain 2-acyl-3-O-beta-D-galactosyl-sn-glycerol
  48444, rxn52624; Rhea 48444, 48445, 48446, 48447
H2O + N-acetyl-beta-D-galactosaminyl-(1->4)-beta-D-galactosyl-(1->4)-beta-D-glucosyl-(1<->1')-ceramide <=> N-Acetyl-beta-D-galactosamine + beta-D-galactosyl-(1->4)-beta-D-glucosyl-(1<->1)-ceramide
  48448, rxn52625; Rhea 48448, 48449, 48450, 48451
H2O + 1,2-dioctanoyl-3-O-beta-D-galactosyl-sn-glycerol => H+ + octanoate + 2-octanoyl-3-O-beta-D-galactosyl-sn-glycerol
  48456, rxn52626; dG'0 -5.7 +/- 0.6 kcal/mol (eQuilibrator); Rhea 48456, 48457, 48458, 48459
H2O + 1,2-dioctanoyl-3-O-[alpha-D-galactosyl-(1->6)-beta-D-galactosyl]-sn-glycerol => H+ + octanoate + 2-octanoyl-3-O-[alpha-D-galactosyl-(1->6)-beta-D-galactosyl]-sn-glycerol
  48460, rxn52627; dG'0 -5.7 +/- 0.6 kcal/mol (eQuilibrator); Rhea 48460, 48461, 48462, 48463
H2O + ganglioside GM1b <=> Neu5Ac + ganglioside GA1
  48464, rxn52628; Rhea 48464, 48465, 48466, 48467
H2O + ganglioside GM1b (d18:1(4E)) <=> Neu5Ac + CPD-19631
  48468, rxn52629; Rhea 48468, 48469, 48470, 48471
H2O + ganglioside GT1a <=> Neu5Ac + ganglioside GD1a
  48472, rxn52630; Rhea 48472, 48473, 48474, 48475
H2O + GT1a <=> Neu5Ac + GD1a
  48476, rxn52631; Rhea 48476, 48477, 48478, 48479
UDP-D-galactopyranose + 1,2-diolein <=> UDP + H+ + 1,2-di-(9Z-octadecenoyl)-3-beta-D-galactosyl-sn-glycerol
  48480, rxn52632; dG'0 -3.0 +/- 0.5 kcal/mol (eQuilibrator); Rhea 48480, 48481, 48482, 48483
H2O + a propanoate ester <=> Alcohol + H+ + Propionate
  48484, rxn52633; Rhea 48484, 48485, 48486, 48487
NAD + all-trans-retinol--[retinol-binding protein] <=> NADH + H+ + all-trans-retinal--[retinol-binding protein]
  48488, rxn52634; Rhea 48488, 48489, 48490, 48491; not balanced as written (CPDFORMERROR)
UDP-D-galactopyranose + 1,2-di-(9Z,12Z-octadecadienoyl)-sn-glycerol <=> UDP + H+ + 1,2-(9Z,12Z-octadecadienoyl)-3-O-beta-D-galactosyl-sn-glycerol
  48492, rxn52635; dG'0 -3.0 +/- 0.5 kcal/mol (eQuilibrator); Rhea 48492, 48493, 48494, 48495
H2O + octanoylglycerol <=> H+ + Glycerol + octanoate
  48500, rxn52636; Rhea 48500, 48501, 48502, 48503; not balanced as written (MI:C:8/H:16/O:1/R:-2)
H2O + D-glycero-D-manno-heptose 1,7-bisphosphate <=> Phosphate + D-glycero-D-manno-heptose 1-phosphate
  48504, rxn52637; dG'0 -3.5 +/- 1.5 kcal/mol (dGPredictor); Rhea 48504, 48505, 48506, 48507
NADP + Cholate <=> NADPH + H+ + 3alpha,12alpha-Dihydroxy-7-oxo-5beta-cholanate
  48508, rxn52638; dG'0 2.2 +/- 0.4 kcal/mol (eQuilibrator); Rhea 48508, 48509, 48510, 48511
H2O + 1,2-didodecanoyl-3-O-[alpha-D-galactosyl-(1->6)-beta-D-galactosyl]-sn-glycerol <=> H+ + ddca + dodecanoyl-3-O-[alpha-D-galactosyl-(1->6)-beta-D-galactosyl]-sn-glycerol
  48516, rxn52640; Rhea 48516, 48517, 48518, 48519; not balanced as written (MI:C:-12/H:-24/O:-1/R:2)
H2O + [protein]-C-terminal S-[(2E,6E)-farnesyl]-L-cysteine methyl ester <=> H+ + Methanol + [protein]-C-terminal S-[(2E,6E)-farnesyl]-L-cysteine
  48520, rxn52641; Rhea 48520, 48521, 48522, 48523; not balanced as written (CPDFORMERROR)
H2O + ganglioside GP1c <=> Neu5Ac + ganglioside GQ1c
  48524, rxn52642; Rhea 48524, 48525, 48526, 48527
H2O + Ganglioside-GP1c <=> Neu5Ac + Ganglioside-GQ1c
  48528, rxn52643; Rhea 48528, 48529, 48530, 48531
H2O + Ganglioside-GQ1c <=> Neu5Ac + Ganglioside-GT1c
  48532, rxn52644; Rhea 48532, 48533, 48534, 48535
H2O + 1-beta-D-galactosyl-2,3-didodecanoyl-sn-glycerol <=> H+ + ddca + 1-beta-D-galactosyl-dodecanoyl-sn-glycerol
  48536, rxn52645; Rhea 48536, 48537, 48538, 48539; not balanced as written (MI:C:-12/H:-24/O:-1/R:2)
H2O + 1,2-didodecanoyl-3-beta-D-galactosyl-sn-glycerol <=> H+ + ddca + dodecanoyl-3-beta-D-galactosyl-sn-glycerol
  48540, rxn52646; Rhea 48540, 48541, 48542, 48543; not balanced as written (MI:C:-12/H:-24/O:-1/R:2)
S-Adenosyl-L-methionine + [phosphatase 2A protein]-C-terminal L-leucine <=> S-Adenosyl-homocysteine + [phosphatase 2A protein]-C-terminal L-leucine methyl ester
  48544, rxn52647; Rhea 48544, 48545, 48546, 48547; not balanced as written (CPDFORMERROR)
H2O + [phosphatase 2A protein]-C-terminal L-leucine methyl ester <=> H+ + Methanol + [phosphatase 2A protein]-C-terminal L-leucine
  48548, rxn52648; Rhea 48548, 48549, 48550, 48551; not balanced as written (CPDFORMERROR)
H2O + 1-(9S,13S-12-oxo-10,15Z-phytodienoyl)-2-(7Z,10Z,13Z)-hexadecatrienoyl-3-O-(beta-D-galactosyl)-sn-glycerol => H+ + 12-OPDA + 2-(7Z,10Z,13Z)-hexadecatrienoyl-3-O-(beta-D-galactosyl)-sn-glycerol
  48552, rxn52649; dG'0 -5.7 +/- 0.6 kcal/mol (eQuilibrator); Rhea 48552, 48553, 48554, 48555
Phosphate + H+ + [pyruvate, water dikinase]-phosphate <=> PPi + Alcohol
  48580, rxn52650; Rhea 48580, 48581, 48582, 48583; not balanced as written (CPDFORMERROR)
2 H2O + O2 + 2 LTA4 => 2 LXA4
  48584, rxn52651; Rhea 48584, 48585, 48586, 48587
2 H2O + O2 + 2 LTA4 => 2 LXB4
  48588, rxn52652; Rhea 48588, 48589, 48590, 48591
Formate + H+ + a_quinone <=> CO2 + a quinol
  48592, rxn52653; Rhea 48592, 48593, 48594, 48595
H2O + 1,2-didecanoylglycerol <=> H+ + Decanoate + decanoylglycerol
  48596, rxn52654; Rhea 48596, 48597, 48598, 48599; not balanced as written (MI:C:-10/H:-20/O:-1/R:2)
H2O + [protein-PII]-uridylyl-L-tyrosine <=> H+ + UMP + [protein-PII]-L-tyrosine
  48600, rxn52655; Rhea 48600, 48601, 48602, 48603; not balanced as written (CPDFORMERROR)
(2,3-Dihydroxybenzoyl)adenylate + holo-[aryl-carrier protein] <=> AMP + H+ + 2,3-dihydroxybenzoyl-[aryl-carrier protein]
  48604, rxn52656; Rhea 48604, 48605, 48606, 48607; not balanced as written (CPDFORMERROR)
Sulfur-Acceptors + a 2,3-saturated acyl-CoA <=> 2 H+ + Donor-H2 + a 2,3-dehydroacyl-CoA
  48608, rxn52657; Rhea 48608, 48609, 48610, 48611; not balanced as written (CI:2)
Donor-H2 + S-sulfanyl-L-cysteinyl-[cysteine desulfurase] + [molybdopterin-synthase sulfur-carrier protein]-C-terminal Gly-Gly-AMP <=> AMP + H+ + Sulfur-Acceptors + L-cysteinyl-[cysteine desulfurase] + [molybdopterin-synthase sulfur-carrier protein]-C-terminal Gly-NH-CH2-C(O)SH
  48612, rxn52658; Rhea 48612, 48613, 48614, 48615; not balanced as written (CPDFORMERROR)
O2 + 15(S)-HETE => (5S)-hydroperoxy-(15S)-hydroxy-(6E,8Z,11Z,13E)-eicosatetraenoate
  48624, rxn52659; MetaCyc RXN-20578; Rhea 48624, 48625, 48626, 48627
S-Adenosyl-L-methionine + a ribonucleotide in rRNA <=> S-Adenosyl-homocysteine + H+ + a 2'-O-methylribonucleotide in rRNA
  48628, rxn52660; Rhea 48628, 48629, 48630, 48631; not balanced as written (CPDFORMERROR)
5(S)-HPETE => H2O + 5-OxoETE
  48632, rxn52661; Rhea 48632, 48633, 48634, 48635
15(S)-HPETE => H2O + 15-OxoETE
  48636, rxn52662; Rhea 48636, 48637, 48638, 48639
NAD + 11(R)-HETE <=> NADH + H+ + 11-oxo-(5Z,8Z,12E,14Z)-eicosatetraenoate
  48640, rxn52663; dG'0 6.4 +/- 0.3 kcal/mol (eQuilibrator); Rhea 48640, 48641, 48642, 48643
Prostaglandin H2 <=> H+ + Malonaldehyde + 12(S)-HHT
  48644, rxn52664; MetaCyc RXN-23397; Rhea 48644, 48645, 48646, 48647
O2 + LXA4 + reduced [NADPH--hemoprotein reductase] <=> H2O + H+ + 20-hydroxy-lipoxin A4 + oxidized [NADPH--hemoprotein reductase]
  48648, rxn52665; Rhea 48648, 48649, 48650, 48651; not balanced as written (CPDFORMERROR)
O2 + LXB4 + reduced [NADPH--hemoprotein reductase] <=> H2O + H+ + 20-hydroxy-lipoxin B4 + oxidized [NADPH--hemoprotein reductase]
  48652, rxn52666; Rhea 48652, 48653, 48654, 48655; not balanced as written (CPDFORMERROR)
O2 + 5-hydroxy-(6E,8Z,11Z,14Z)-eicosatetraenoate + reduced [NADPH--hemoprotein reductase] <=> H2O + H+ + 5,20-dihydroxy-(6E,8Z,11Z,14Z)-eicosatetraenoate + oxidized [NADPH--hemoprotein reductase]
  48656, rxn52667; Rhea 48656, 48657, 48658, 48659; not balanced as written (CPDFORMERROR)
O2 + 8-hydroxy-(5Z,9E,11Z,14Z)-eicosatetraenoate + reduced [NADPH--hemoprotein reductase] <=> H2O + H+ + 8,20-dihydroxy-(5Z,9E,11Z,14Z)-eicosatetraenoate + oxidized [NADPH--hemoprotein reductase]
  48660, rxn52668; Rhea 48660, 48661, 48662, 48663; not balanced as written (CPDFORMERROR)
O2 + 12-hydroxy-(5Z,8Z,10E,14Z)-eicosatetraenoate + reduced [NADPH--hemoprotein reductase] <=> H2O + H+ + 12,20-dihydroxy-(5Z,8Z,10E,14Z)-eicosatetraenoate + oxidized [NADPH--hemoprotein reductase]
  48664, rxn52669; Rhea 48664, 48665, 48666, 48667; not balanced as written (CPDFORMERROR)
O2 + 20-OH-LTB4 + reduced [NADPH--hemoprotein reductase] <=> 2 H2O + H+ + 20-oxo-leukotriene B4 + oxidized [NADPH--hemoprotein reductase]
  48668, rxn52670; Rhea 48668, 48669, 48670, 48671; not balanced as written (CPDFORMERROR)
O2 + 20-oxo-leukotriene B4 + reduced [NADPH--hemoprotein reductase] <=> H2O + 2 H+ + 20-COOH-LTB4 + oxidized [NADPH--hemoprotein reductase]
  48672, rxn52671; Rhea 48672, 48673, 48674, 48675; not balanced as written (CPDFORMERROR)
O2 + 6-trans-leukotriene B4 + reduced [NADPH--hemoprotein reductase] <=> H2O + H+ + 20-hydroxy-6-trans-leukotriene B4 + oxidized [NADPH--hemoprotein reductase]
  48676, rxn52672; Rhea 48676, 48677, 48678, 48679; not balanced as written (CPDFORMERROR)
H2O + [amino-group carrier protein]-C-terminal-gamma-(L-lysyl)-L-glutamate <=> L-Lysine + [amino-group carrier protein]-C-terminal-L-glutamate
  48684, rxn52673; Rhea 48684, 48685, 48686, 48687; not balanced as written (CPDFORMERROR)
H2O + N-acetyl-D-glucosaminyl-N-acetylmuramoyl-L-alanyl-D-glutamyl-6-carboxy-L-lysyl-D-alanine <=> D-Alanine + N-acetyl-D-glucosaminyl-N-acetylmuramoyl-L-alanyl-D-glutamyl-6-carboxy-L-lysyl
  48688, rxn52674; dG'0 -2.1 +/- 0.7 kcal/mol (eQuilibrator); Rhea 48688, 48689, 48690, 48691
H2O + 1,2-dioctanoyl-3-O-[alpha-D-galactosyl-(1->6)-beta-D-galactosyl]-sn-glycerol <=> H+ + octanoate + octanoyl-3-O-[alpha-D-galactosyl-(1->6)-beta-D-galactosyl]-sn-glycerol
  48692, rxn52675; Rhea 48692, 48693, 48694, 48695; not balanced as written (MI:C:-8/H:-16/O:-1/R:2)
H2O + 1,2-dioctanoyl-3-O-beta-D-galactosyl-sn-glycerol <=> H+ + octanoate + octanoyl-3-(beta-D-galactosyl)-sn-glycerol
  48696, rxn52676; Rhea 48696, 48697, 48698, 48699; not balanced as written (MI:C:-8/H:-16/O:-1/R:2)